Propylthiouracil
Mytilus coruscus, Comparative Toxicogenomics Database, MeSH D011441

Effects on cell and tissue processes:
- Propylthiouracil inhibits the reaction [Epinephrine results in increased metamorphosis] (PMID 34588587)
